MNXR119700: reaction in the MetaNetX namespace

Reaction: starch (MNXM725911) = a linear malto-oligosaccharide (MNXM8843)
Not balanced or not checked.
EC numbers: 3.2.1

The same reaction in each source database:
- MetaCyc RXN-15908: starch => a linear malto-oligosaccharide
